RHEA:61184: quercitrin + UDP-beta-L-rhamnose = quercetin 3,7-bis-O-alpha-L-rhamnoside + UDP + H(+)

Left side:
- quercitrin [quercitrin-7-olate]: CHEBI:58192; formula C21H19O11, charge -1; SMILES C[C@@H]1O[C@@H](Oc2c(-c3ccc(O)c(O)c3)oc3cc([O-])cc(O)c3c2=O)[C@H](O)[C@H](O)[C@H]1O
- UDP-beta-L-rhamnose [UDP-β-L-rhamnose(2−)]: CHEBI:83836; formula C15H22N2O16P2, charge -2; SMILES C[C@@H]1O[C@H](OP(=O)([O-])OP(=O)([O-])OC[C@H]2O[C@@H](n3ccc(=O)[nH]c3=O)[C@H](O)[C@@H]2O)[C@H](O)[C@H](O)[C@H]1O
Right side:
- quercetin 3,7-bis-O-alpha-L-rhamnoside [quercetin 3,7-bis-O-α-L-rhamnoside(1−)]: CHEBI:144435; formula C27H29O15, charge -1; SMILES C[C@@H]1O[C@@H](Oc2cc([O-])c3c(=O)c(O[C@@H]4O[C@@H](C)[C@H](O)[C@@H](O)[C@H]4O)c(-c4ccc(O)c(O)c4)oc3c2)[C@H](O)[C@H](O)[C@H]1O
- UDP [UDP(3−)]: CHEBI:58223; formula C9H11N2O12P2, charge -3; SMILES O=c1ccn([C@@H]2O[C@H](COP(=O)([O-])OP(=O)([O-])[O-])[C@@H](O)[C@H]2O)c(=O)[nH]1
- H(+) [hydron]: CHEBI:15378; formula H, charge 1; SMILES [H+]
Reaction SMILES (left to right): C[C@@H]1O[C@@H](O/C2=C(\C3=CC(O)=C(O)C=C3)OC3=CC([O-])=CC(O)=C3C2=O)[C@H](O)[C@H](O)[C@H]1O.C[C@@H]1O[C@H](OP(=O)([O-])OP(=O)([O-])OC[C@H]2O[C@@H](N3C=CC(=O)NC3=O)[C@H](O)[C@@H]2O)[C@H](O)[C@H](O)[C@H]1O>>C[C@@H]1O[C@@H](OC2=CC3=C(C(=O)C(O[C@@H]4O[C@@H](C)[C@H](O)[C@@H](O)[C@H]4O)=C(C4=CC=C(O)C(O)=C4)O3)C([O-])=C2)[C@H](O)[C@H](O)[C@H]1O.O=C1C=CN([C@@H]2O[C@H](COP(=O)([O-])OP(=O)([O-])[O-])[C@@H](O)[C@H]2O)C(=O)N1.[H+]
Status: approved, chemically balanced.
Cross-references: MetaCyc RXNQT-4162

Enzymes curated in Swiss-Prot (1 proteins, 1 organisms):
- Arabidopsis thaliana (Mouse-ear cress): UGT89C1, Flavonol 7-O-rhamnosyltransferase (Q9LNE6; physiological direction left-to-right; experimental; PMID:17314094, PMID:23549747, PMID:30893500)

Literature: PMID:12900416, PMID:23549747
